Glycosylphosphatidylinositol-anchor biosynthesis in Cryptococcus deneoformans (strain JEC21 / ATCC MYA-565) (Cryptococcus neoformans var. neoformans serotype D)

Class: Glycolipid biosynthesis

Member: GPI mannosyltransferase 2, gene GPI18 (CNC04850), UniProt P0CP62, EC 2.4.1.-
  Location: Endoplasmic reticulum membrane; Multi-pass membrane protein
  Function: Mannosyltransferase involved in glycosylphosphatidylinositol-anchor biosynthesis. Transfers the second mannose to the glycosylphosphatidylinositol during GPI precursor assembly (By similarity).
Member: GPI-anchored wall transfer protein 1, gene GWT1 (CNI03250), UniProt P0CP64, EC 2.3.-.-
  Location: Endoplasmic reticulum membrane; Multi-pass membrane protein
  Function: Probable acetyltransferase, which acetylates the inositol ring of phosphatidylinositol during biosynthesis of GPI-anchor.
